alpha-Linolenic acid metabolism
Source: KEGG, through Pathway Commons. Organism: Saccharomyces cerevisiae.
Pathway Commons derived these pairs by rule from the database's reactions. Any PMIDs belong to those reactions, and may not test the pair.

Relations between its molecules:
- (9S,13S)-1a,1b-dinor-10,11-dihydro-12-oxo-15-phytoenoyl-CoA is used to produce trans-2-Enoyl-OPC6-CoA.
- 1,2-diacyl-sn-glycero-3-phosphocholine(1+) is used to produce 1-O-acyl-sn-glycero-3-phosphocholine(1+) [PMID 14551214, 17082194, 19416660]; alpha-linolenic acid.
- FAD is used to produce trans-2-Enoyl-OPC4-CoA, trans-2-Enoyl-OPC6-CoA, trans-2-Enoyl-OPC8-CoA.
- Lecithin is used to produce 1-O-acyl-sn-glycero-3-phosphocholine(1+), alpha-linolenic acid.
- OPC8-CoA is used to produce trans-2-Enoyl-OPC8-CoA.
- OPC4-CoA is used to produce trans-2-Enoyl-OPC4-CoA.
- (9S,13S)-1a,1b-dinor-10,11-dihydro-12-oxo-15-phytoenoyl-CoA reacts with FAD.
- FAD reacts with OPC4-CoA, OPC8-CoA.

Genes (0): 
Small molecules (11): (9S,13S)-1a,1b-dinor-10,11-dihydro-12-oxo-15-phytoenoyl-CoA; 1,2-diacyl-sn-glycero-3-phosphocholine(1+); 1-O-acyl-sn-glycero-3-phosphocholine(1+); FAD; Lecithin; OPC4-CoA; OPC8-CoA; alpha-linolenic acid; trans-2-Enoyl-OPC4-CoA; trans-2-Enoyl-OPC6-CoA; trans-2-Enoyl-OPC8-CoA